Organism: Homo sapiens

Regulation collected from pathway and interaction resources:
- TGFBR1 (TGF-beta receptor type-1) acts on [this gene product] [HPRD, PhosphoPoint; PMID 15761153]
- ANKRD11 (Ankyrin repeat domain-containing protein 11) induces transcription of [this gene product] [SIGNOR; PMID 29274743]
- hsa-miR-19a targets the mRNA of [this gene product] [miRTarBase; PMID 23451058]
- hsa-miR-2276-5p targets the mRNA of [this gene product] [miRTarBase; PMID 34141710]
- Binding partners, no direction known: PDE6D [HPRD, Lit-BM-17, SPIKE; PMID 9712853, 16189514]

Intercellular roles and location: intracellular, plasma membrane, tight junction

Target: RAB13
Identifier: P51153
Protein name: Ras-related protein Rab-13